Phenylbutazone
Bos taurus, Comparative Toxicogenomics Database, MeSH D010653

Interactions in context:
- SOD1 protein results in increased oxidation of Phenylbutazone (PMID 26090772)
- [SOD1 protein results in increased oxidation of Phenylbutazone] which results in increased chemical synthesis of 4-hydroxyphenylbutazone (PMID 26090772)
